Reaction: 2-oxoglutarate (MNXM1368744) + 4-(phosphooxy)-L-threonine (MNXM759) = (R)-3-hydroxy-2-oxo-4-phosphooxybutanoate (MNXM1514) + L-glutamate (MNXM741173)
Mass and charge balanced.
Compounds:
- 2-oxoglutarate (MNXM1368744; chebi:16810), C5H4O5, charge -2, SMILES O=C([O-])CCC(=O)C(=O)[O-]
- 4-(phosphooxy)-L-threonine (MNXM759; chebi:58452), C4H8NO7P, charge -2, SMILES [NH3+][C@H](C(=O)[O-])[C@H](O)COP(=O)([O-])[O-]
- (R)-3-hydroxy-2-oxo-4-phosphooxybutanoate (MNXM1514; chebi:58538), C4H4O8P, charge -3, SMILES O=C([O-])C(=O)[C@H](O)COP(=O)([O-])[O-]
- L-glutamate (MNXM741173; chebi:29985), C5H8NO4, charge -1, SMILES [NH3+][C@@H](CCC(=O)[O-])C(=O)[O-]

The same reaction in each source database:
- BiGG: 2-Oxoglutarate + O-Phospho-4-hydroxy-L-threonine = L-Glutamate + 2-Oxo-3-hydroxy-4-phosphobutanoate
- KEGG: O-Phospho-4-hydroxy-L-threonine + 2-Oxoglutarate <=> 2-Oxo-3-hydroxy-4-phosphobutanoate + L-Glutamate
- MetaCyc: 4-phosphooxy-L-threonine + 2-oxoglutarate <=> (3R)-3-hydroxy-2-oxo-4 phosphooxybutanoate + L-glutamate
- Rhea: 4-(phosphooxy)-L-threonine + 2-oxoglutarate = (R)-3-hydroxy-2-oxo-4-phosphooxybutanoate + L-glutamate
- ModelSEED: 2-Oxoglutarate + 4-(Phosphonooxy)-threonine = L-Glutamate + 2-Oxo-3-hydroxy-4-phosphobutanoate
- ModelSEED: L-Glutamate + 2-Oxo-3-hydroxy-4-phosphobutanoate = 2-Oxoglutarate + 4-(Phosphonooxy)-L-threonine
- VMH: L-glutamate + 2-Oxo-3-hydroxy-4-phosphobutanoate => 2-Oxoglutarate + O-Phospho-4-hydroxy-L-threonine

Names: O-Phospho-4-hydroxy-L-threonine:2-oxoglutarate aminotransferase; O-phospho-4-hydroxy-L-threonine:2-oxoglutarate aminotransferase; R05085; phosphohydroxythreonine transaminase; 3PHP transaminase; 3-O-phospho-L-serine:2-oxoglutarate aminotransferase; 3-phosphoserine aminotransferase; L-phosphoserine aminotransferase; O-phospho-L-serine:2-oxoglutarate aminotransferase; PSAT; PSERTRANSAMPYR-RXN.c; PdxC; SerC; hydroxypyruvic phosphate-glutamic transaminase; phosphohydroxypyruvate transaminase; phosphohydroxypyruvic-glutamic transaminase; phosphoserine aminotransferase; phosphoserine transaminase; PSERTRANSAMPYR-RXN.d
EC numbers: 2.6.1.52 (phosphoserine transaminase)
Source identifiers: BiGG OHPBAT, KEGG R05085, MetaCyc PSERTRANSAMPYR-RXN, Rhea 16573, ModelSEED rxn03445, ModelSEED rxn20631, ModelSEED rxn28103, VMH OHPBAT
MetaNetX MNXR102169
